Curated chemical-gene interactions, Comparative Toxicogenomics Database
Organism: Mus musculus

The compound results in increased expression of mRNA:
- Mir22, Mir409, Mir543 (PMID 29777724)

The compound results in increased mutagenesis of gene:
- Piga (PMID 29362862)

Effects on cell and tissue processes:
- the compound results in increased cellular response to DNA damage stimulus, in Liver (PMID 29777724)
- the compound results in increased micronucleus organization, in Reticulocytes (PMID 30944280)

Compound: Ethyl Methanesulfonate (MeSH D005020)
